CaM pathway
Signed pathway graph from Reactome. Organism: Homo sapiens.
Genes (1): CALM1

Ca(4)CaM is a complex of CALM1, Ca2+